A human disease entry

## Pathogens
  Mycobacterium abscessus
  Mycobacterium chelonae

This disease is Rapidly growing mycobacteria infection.
KEGG disease H01462
Category: Bacterial infectious disease

Nontuberculous mycobacteria (NTM) are classified into 2 categories: slow-growing mycobacteria (SGM) and rapidly-growing mycobacteria (RGM), based on interval to colony formation by subculture on solid media. More than 50 species of RGM have been identified, more than a third of which are opportunistic human pathogens. The most frequently encountered RGM that cause human infections are Mycobacterium abscessus, Mycobacterium chelonae, Mycobacterium fortuitum (complex), Mycobacterium mucogenicum, and Mycobacterium neoaurum. RGM, generally of low virulence, are capable of causing a wide spectrum of infections. Many RGM species, well-known and recently described species, caused significant infections in patients with cancer, including catheter-related bacteremia, disseminated infection, bronchopulmonary infections, dermatitis, cellulitis, and others.

## Parent group
  Nontuberculous mycobacterial infection

## Classification
  Human diseases in ICD-11 classification > 01 Certain infectious or parasitic diseases > Mycobacterial diseases > 1B21  Infections due to non-tuberculous mycobacteria
  Genome-based classification of infectious diseases > Bacterial infections > Infections caused by actinobacteria

## Comment
  See also H01458 Nontuberculous mycobacterial infection.

## Cross-references
  ICD-11: 1B21
  MeSH: D009165

## References
  Kim CJ et al. Differentiating rapid- and slow-growing mycobacteria by difference in time to growth detection in liquid media. Diagn Microbiol Infect Dis 75:73-6 (2013) doi:10.1016/j.diagmicrobio.2012.09.019
  Sekizuka T et al. Complete genome sequence and comparative genomic analysis of Mycobacterium massiliense JCM 15300 in the Mycobacterium abscessus group reveal a conserved genomic island MmGI-1 related to putative lipid metabolism. PLoS One 9:e114848 (2014) doi:10.1371/journal.pone.0114848
  El Helou G et al. Rapidly growing mycobacterial bloodstream infections. Lancet Infect Dis 13:166-74 (2013) doi:10.1016/S1473-3099(12)70316-X
  Han XY et al. Rapidly growing mycobacteria: clinical and microbiologic studies of 115 cases. Am J Clin Pathol 128:612-21 (2007) doi:10.1309/1KB2GKYT1BUEYLB5
  De Groote MA and Huitt G. Infections due to rapidly growing mycobacteria. Clin Infect Dis 42:1756-63 (2006) doi:10.1086/504381
